HCLS1
Type: protein
Organism: Homo sapiens
Identifier: P14317
Protein name: Hematopoietic lineage cell-specific protein

Curated causal relations that act on it:
1. LYN (Tyrosine-protein kinase Lyn) up-regulates the activity of HCLS1 by phosphorylation at Tyr397 (EDEPEGDyEEVLEPE), Tyr378 (EPEPENDyEDVEEMD).
  Evidence (PMID 9104825; Homo sapiens): Lyn and Syk synergistically phosphorylate HS1, and that Tyr-378 and Tyr-397 of HS1 are the critical residues for its BCR-induced phosphorylation. tyrosine phosphorylation of HS1 is required for BCR-induced apoptosis and nuclear translocation of HS1 may be a prerequisite for B cell apoptosis. PMID: 9104825 PMCID: PMC2196252
2. SYK (Tyrosine-protein kinase SYK) up-regulates HCLS1 by phosphorylation at Tyr378 (EPEPENDyEDVEEMD), Tyr397 (EDEPEGDyEEVLEPE).
  Evidence (PMID 9104825; Homo sapiens): Here, we show that bcr-associated tyrosine kinases lyn and syk synergistically phosphorylate hs1, and that tyr-378 and tyr-397 of hs1 are the critical residues for its bcr-induced phosphorylation. once the two tyrosine residues are both phosphorylated, processive phosphorylation of hs1 by lyn and the other src family kinases would take place, producing hyperphosphorylated form of hs1. Finally, it is this hyperphosphorylated form of hs1 that translocates to the nucleus and activates b cell apoptosis.
3. PTEN (Phosphatidylinositol 3,4,5-trisphosphate 3-phosphatase and dual-specificity protein phosphatase PTEN) increases the expression of HCLS1 by transcriptional regulation (indirect).
  Evidence (PMID 11494141; Homo sapiens): Defects in PTEN, a tumor suppressor, have been found in cancers arising in a variety of human tissues. To elucidate the tumor-suppressive function of this gene, we have been analysing expression profiles of cancer cells after introduction of exogenous PTEN. Those experiments identified 99 candidate genes that were transcriptionally transactivated. Among them, we report here the further analyses of eight genes, EGR2/Krox-20, BPOZ, APS, HCLS1/HS1, DUSP1/MKP1, NDRG1/Drg1/RTP, NFIL3/E4BP4, and a novel gene (PINK1, PTEN-induced putative kinase).
4. CSNK2A1 (Casein kinase II subunit alpha) acts, with unknown effect, on HCLS1 by phosphorylation at Thr16 (DVSVSVEtQGDDWDT), Thr23 (TQGDDWDtDPDFVND).
  Evidence (PMID 10806407; Homo sapiens): The in vivo Ser/Thr phosphorylation of HS1 is enhanced by okadaic acid and reduced by specific inhibitors of casein kinase (CK)2. In vitro, HS1 is an excellent substrate for either CK2 alpha subunit alone (Km = 47 nM) or CK2 holoenzyme   It is likely therefore that Thr16 and/or Thr23 account for the phosphate incorporated into HS1 threonyl residue(s) upon incubation with CK2.
5. FGR (Tyrosine-protein kinase Fgr) acts, with unknown effect, on HCLS1 by phosphorylation at Tyr222 (MEAPTTAyKKTTPIE).
  Evidence (PMID 10066823; in vitro): We have now identified tyrosine 222 as the HS1 residue phosphorylated by the Src family protein kinases c-Fgr and Lyn. this interaction is weakened by phosphorylation of Tyr-222, through an allosteric mechanism that ultimately causes the detachment of fully phosphorylated HS1 from c-Fgr.
6. LYN (Tyrosine-protein kinase Lyn) acts, with unknown effect, on HCLS1 by phosphorylation at Tyr222 (MEAPTTAyKKTTPIE).
  Evidence (PMID 10066823; in vitro): HS1 was shown to undergo a process of sequential phosphorylation both in vitro and in vivo, which is synergistically mediated by Syk and Src family protein-tyrosine kinases and essential for B cell antigen receptor-mediated apoptosis. We have now identified tyrosine 222 as the HS1 residue phosphorylated by the Src family protein kinases c-Fgr and Lyn